SPSB1 (splA/ryanodine receptor domain and SOCS box containing 1)
Signalling relations curated in SPIKE. Organism: Homo sapiens.

- Interacts with: RAD51 [PMID 18449195]; H2AX [PMID 18449195]